AMP biosynthesis via de novo pathway in Leishmania donovani

Class: Purine metabolism

Sub-pathway: AMP from IMP
Step 1 of 2: Adenylosuccinate synthetase, gene ADSS, UniProt A7LBL2, EC 6.3.4.4
  IMP + L-aspartate + GTP = N(6)-(1,2-dicarboxyethyl)-AMP + GDP + phosphate + 2 H(+) [RHEA:15753]
  Cofactors: Mg(2+)
  Location: Cytoplasm
  Function: Plays an important role in the salvage pathway for purine nucleotide biosynthesis. Catalyzes the first committed step in the biosynthesis of AMP from IMP (By similarity).
  Evidence for the pathway: by sequence model
